Illustration of self-assembly and accumulation of redox-sensitive PTX-HSV nanoparticles in tumor tissues and their intracellular trafficking pathway
Paclitaxel-loaded redox-sensitive nanoparticles based on hyaluronic acid-vitamin E succinate conjugates for improved lung cancer treatment. Yu Song, et al. Int J Nanomedicine. 2018;13:1585-1600. PMC5858821, F1

(A) Illustration of self-assembly and accumulation of redox-sensitive PTX-HSV nanoparticles in tumor tissues and their intracellular trafficking pathway. The intracellular trafficking pathway includes CD44 receptor-mediated cellular internalization, endo/lysosomal escape, and GSH-triggered disassembly of redox-sensitive PTX-HSV nanoparticles leading to the rapid release of PTX. (B) Synthetic routes of HSV and HV conjugates.Abbreviations: PTX, paclitaxel; HA, hyaluronic acid; VES, vitamin E succinate; EPR, enhanced permeability and retention; HSV, redox-sensitive hyaluronic acid-vitamin E succinate conjugates; HV, redox-insensitive hyaluronic acid-vitamin E succinate conjugates; GSH, glutathione; CYS, cystamine; ADH, adipic dihydrazide; EDC, 1-ethyl-3(3-dimethylaminopropyl)carbodiimide; NHS, N-hydroxysuccinimide; iv, intravenous.

Text mining of the figure suggests these Homo sapiens genes: CD44, HT, NHS
